Precorrin 2 (cpd01620) in ModelSEED biochemistry

formula C42H41N4O16, charge -7, mass 856.0; SMILES C[C@@]1(CC(=O)[O-])/C2=C/c3[nH]c(c(CCC(=O)[O-])c3CC(=O)[O-])Cc3[nH]c(c(CC(=O)[O-])c3CCC(=O)[O-])/C=C3\N/C(=C\C(=[NH+]2)[C@H]1CCC(=O)[O-])[C@@](C)(CC(=O)[O-])[C@@H]3CCC(=O)[O-]; InChIKey OQIIYZQTTMKFAU-ZNLOQLQNSA-G

Synonyms: 3,3',3'',3'''-[(7S,8S,12S,13S)-3,8,13,17-tetrakis(carboxylatomethyl)-8,13-dimethyl-7,8,12,13,20,24-hexahydroporphyrin-2,7,12,18-tetrayl]tetrapropanoate; Dihydrosirohydrochlorin; dihydrosirohydrochlorin; precorrin-2; precorrin-2 heptaanion

KEGG C02463; MetaCyc DIHYDROSIROHYDROCHLORIN; ChEBI 58827; BiGG dscl, pre2

Formed in:
- 2 S-Adenosyl-L-methionine + UroporphyrinogenIII <=> 2 S-Adenosyl-homocysteine + H+ + Precorrin 2 (rxn02287, EC 2.1.1.107)
- Factor F430 => Ni2+ + Precorrin 2 (rxn02777)
- S-Adenosyl-L-methionine + Precorrin 1 <=> S-Adenosyl-homocysteine + Precorrin 2 (rxn05006, EC 2.1.1.107)
- 3 H+ + Co-precorrin-2 <=> Co2+ + Precorrin 2 (rxn49762)
Consumed in:
- NAD + Precorrin 2 <=> NADH + 2 H+ + Sirohydrochlorin (rxn02774, EC 1.3.1.76)
- S-Adenosyl-L-methionine + Precorrin 2 <=> S-Adenosyl-homocysteine + H+ + Precorrin 3A (rxn02775, EC 2.1.1.130)
- 2 H2O + 2 ATP + 2 L-Glutamine + Ni2+ + Precorrin 2 <=> 2 ADP + 2 Phosphate + 2 L-Glutamate + 5 H+ + coenzyme F390 precursor 1 (rxn10508)
- Co2+ + Precorrin 2 <=> 5 H+ + Cobalt-precorrin 2 (rxn10600, EC 4.99.1.3)
- NAD + Precorrin 2 <=> NADH + 2 H+ + sirohydrochlorin 2 (rxn10621)
- NADP + Precorrin 2 <=> NADPH + 2 H+ + Sirohydrochlorin (rxn13395)
- 2 NH3 + Ni2+ + Precorrin 2 <=> 2 H2O + 3 H+ + pyrrocorphinate (rxn24587)
- Co2+ + Precorrin 2 <=> 3 H+ + cobalt-dihydrosirohydrochlorin (rxn37794)